methylwyosine biosynthesis

Organisms with evidence: Saccharomyces cerevisiae, Pyrococcus abyssi, Pyrococcus horikoshii
Source: MetaCyc
The source copy stores no step order; order and directions below are inferred from shared metabolites.

Steps:
1. S-adenosyl-L-methionine + guanine37 in tRNAPhe => an N1-methylguanine37 in tRNAPhe + S-adenosyl-L-homocysteine + H+ (EC 2.1.1.228; RXN-14517)
   enzyme: tRNAPhe (guanine37-N1)-methyltransferase [Saccharomyces cerevisiae], encoded by TRM5 (YHR070W)
   enzyme: tRNA (guanine37-N1)-methyltransferase [Pyrococcus abyssi], encoded by trm5b (PYRAB07390), trm5a (PYRAB01130)
2. S-adenosyl-L-methionine + an N1-methylguanine37 in tRNAPhe + pyruvate => 4-demethylwyosine37 in tRNAPhe + L-methionine + 5'-deoxyadenosine + CO2 + H2O (EC 4.1.3.44; RXN-14516)
   enzyme: tRNA-4-demethylwyosine synthase [Pyrococcus horikoshii], encoded by taw1 (PH1705); cofactors: a [4Fe-4S] iron-sulfur cluster
   enzyme: tRNA-4-demethylwyosine synthase [Saccharomyces cerevisiae], encoded by TYW1 (YPL207W); cofactors: a [4Fe-4S] iron-sulfur cluster
3. S-adenosyl-L-methionine + 4-demethylwyosine37 in tRNAPhe => isowyosine37 in tRNAPhe + S-adenosyl-L-homocysteine + H+ (EC 2.1.1.-; RXN-14526)
   enzyme: tRNA 4-demethylwyosine37-methyltransferase [Pyrococcus abyssi], encoded by trm5a (PYRAB01130)
4. S-adenosyl-L-methionine + isowyosine37 in tRNAPhe => 7-methylwyosine37 in tRNAPhe + S-adenosyl-L-homocysteine + H+ (EC 2.1.1.-; RXN-14527)
   enzyme: tRNA isowyosine37 7-methyltransferase [Pyrococcus abyssi], encoded by taw3-1 (PYRAB09170), taw3-2 (PYRAB02890)

Genes (7): TRM5, trm5b, trm5a, taw1, TYW1, taw3-1, taw3-2

Identifier: PWY-7285
Pathway class: Nucleic Acid Processing
Expected taxonomic range: Archaea
